SARDH (Homo sapiens): relations recorded in Recon X
These relations were computed from reaction records, so a cited paper may support only one of the underlying steps.

SARDH catalyses a step that follows the step catalysed by ACADL [PMID 1047780, 8973539, 9469587, 9819701, 10407780, 10444331 and 2 more]; ACADM [PMID 1047780, 8973539, 9469587, 9819701, 10407780, 10444331 and 1 more]; ACADSB [PMID 1047780, 8973539, 9469587, 9819701, 10407780, 10444331 and 1 more]; ACOX1 [PMID 1047780, 8973539, 10407780, 10444331, 11135616, 11356167]; DMGDH [PMID 1123190, 10444331, 10767172, 11231903, 22825317]; ETFA [PMID 3170610, 7601336, 10444331]; ETFB [PMID 3170610, 7601336, 10444331]; MTHFD1 [PMID 10444331, 12937168]; MTHFD1L [PMID 10444331, 12937168]; SDHA [PMID 6945861, 10444331]; SDHB [PMID 6945861, 10444331]; SDHC [PMID 6945861, 10444331]; SDHD [PMID 6945861, 10444331].
SARDH catalyses a step that precedes the step catalysed by ALAS1 [PMID 1939222, 2263504, 10444331, 16121195, 22825317]; ALAS2 [PMID 1939222, 2263504, 10444331, 16121195, 22825317]; AMT [PMID 10444331, 15355973]; DLD [PMID 10444331, 15355973]; ENTPD1 [PMID 7592562, 10444331]; ENTPD3 [PMID 7592562, 10444331]; ENTPD8 [PMID 7592562, 10444331]; GCAT [PMID 2263504, 10444331, 10712613]; GCSH [PMID 10444331, 15355973]; GLDC [PMID 1959641, 1993704, 2025283, 10444331, 15355973, 22825317]; GLYAT [PMID 657530, 931988, 3705620, 3707752, 7802672, 10079066 and 4 more]; MTHFD1 [PMID 8218174, 10444331, 12937168]; MTHFD1L [PMID 8218174, 10444331, 12937168]; MTHFD2 [PMID 8218174, 10444331, 12937168]; SHMT2 [PMID 8505317, 8611185, 9038835, 10444331, 21876188, 22825317].
SARDH controls consumption of (6S)-5,6,7,8-tetrahydrofolate(2-) [PMID 10444331]; FAD [PMID 10444331]; sarcosine [PMID 10444331].
SARDH controls production of (6R)-5,10-methylenetetrahydrofolate(2-) [PMID 10444331]; glycine [PMID 10444331].